Current view of the mechanisms responsible for activation and modulation of the reproductive axis in birds and mammals
Seasonal reproductive tactics: annual timing and the capital-to-income breeder continuum. Cory T. Williams, et al. Philos Trans R Soc Lond B Biol Sci. 2017 Nov 19;372(1734):20160250. PMC5647277, F1

Current view of the mechanisms responsible for activation and modulation of the reproductive axis in birds and mammals. Changes in photoperiod or the circannual clock activate the hypothalamus-pituitary-gonadal axis via the EYA3-TSH-Dio-T3 pathway. In mammals, this occurs via the melatonin signal whereas deep brain photoreceptors (DBP) also play a role in birds. Metabolic state influences timing via effects of glucocorticoids (GCs), leptin and ghrelin on the RF-amides kisspeptin (KISS), and GnIH; reproductive inhibition in response to these signals is also probably occurring at the level of the gonads. Dashed black arrows from T3 indicate multiple pathways that may vary across taxa. The KISS signalling pathway, for example, appears to be non-functional in birds. Ambient temperature is also hypothesized to influence timing via transient receptor potential (TRP) thermoreceptors. Solid coloured arrows indicate effects of physical cues (photoperiod—orange; temperature—red) or metabolic cues (blue) on hormones/neurons that in turn influence the reproductive axis (via connections shown in dashed lines). GnRH-II (not shown) also appears to have a neuromodulatory role in affecting feeding and reproduction.

Candidate Homo sapiens genes, from OCR of the figure and alias matching: DBP, GNRH1, DIO2, EYA3, TSHB, CLOCK
